Possible Homo sapiens genes, matched automatically to the figure's text: KEAP1, MAF, NQO1

Caption: ROS modulation of the Keap1-Nrf2-ARE signaling pathway. ROS play a central role in the balance between Nrf2 activation and inhibition. At physiological levels, Keap1 maintains Nrf2 at low concentrations. However, at high ROS concentrations, Keap1 is oxidized at particular cysteine residues (C) and Nrf2 degradation is prevented, thereby increasing transcription of antioxidant genes via AREs and promoting defense against oxidative stress
Paper: Reactive Oxygen Species Signaling and Oxidative Stress: Transcriptional Regulation and Evolution. Yuhang Hong, et al. Antioxidants (Basel). 2024 Mar;13(3). PMC10967436, F7
Pathway figure: ROS modulation of the Keap1-Nrf2-ARE signaling pathway
